JEN1 (SGD:S000001700)
GO-CAM causal activity model. Organism: Saccharomyces cerevisiae S288C.

Annotated activities:
- JEN1 acts in plasma membrane pyruvate transport [mutant phenotype: PMID 17710650]
- JEN1 acts in plasma membrane lactate transport [mutant phenotype: PMID 10198029, PMID 17710650]
- JEN1 acts in plasma membrane selenite transport [mutant phenotype: PMID 20861301]
- JEN1 has monocarboxylic acid transmembrane transporter activity [mutant phenotype: PMID 35437607]
- JEN1 has selenite:proton symporter activity [mutant phenotype: PMID 20861301]
Other statements:
- JEN1 (located in cell periphery) [high throughput direct assay: PMID 26928762]
- JEN1 (located in fungal-type vacuole) [high throughput direct assay: PMID 26928762]
- JEN1 (located in mitochondrion) [high throughput direct assay: PMID 14576278]
- JEN1 (located in mitochondrion) [high throughput direct assay: PMID 16823961]
- JEN1 (located in plasma membrane) [direct assay: PMID 17710650]